# uncharacterized protein
KEGG ortholog K09940

## Functional classification
  KEGG Orthology (KO) > Not Included in Pathway or Brite > Poorly characterized > Function unknown

## Genes in model organisms
  Pseudomonas aeruginosa PAO1: PA5333
  Synechocystis sp. PCC 6803: slr0686

## Cross-references
  COG: COG3296
